Pathway figure: FLT3 structure, mutations and targeted drugs with their binding domains
Paper: FLT3: A 35-Year Voyage from Discovery to the Next Generation of Targeted Therapy in AML. Maria-Camelia Stancioaica, et al. Cancers (Basel). 2025 Nov;17(21). PMC12608606, F1
Possible Homo sapiens genes, matched automatically to the figure's text: FLT3, GRB2, STAT5A

Caption: FLT3 structure, mutations and targeted drugs with their binding domains. The left panel illustrates the structure of the wild-type FLT3 receptor, consisting of an extracellular domain that binds FLT3 ligand, a transmembrane domain, juxtamembrane domain and tyrosine kinase domains with the activation domain loop. It also highlights key mutational hotspots: juxtamembrane domain (exon 14): site of internal tandem duplication (ITD) mutations, common in AML, and associated with hyperdiploid ALL (via deletions); Tyrosine kinase domain 2 (exon 20): harbors TKD point mutations, seen in AML; Receptor activation loop: mutations observed in hyperdiploid ALL and MLL-rearranged AML. The right panel pictures mutated FLT3and all of the drugs active against both types of mutations. Also depicts multiple downstream pathways critical for leukemogenesis: STAT5A-signal transducer and activator of transcription 5A; PIK-gene provides instructions for cell growth, division, and survival; SHP2-protein crucial for cell growth, differentiation and movement by regulating the RAS/MAPK signaling pathway [11]. This figure was generated using Biorender (https://www.biorender.com) (accessed on 20 October 2025)
